Organism: Mus musculus

Ligands in cell-cell communication lists:
1. Amh (Anti-Muellerian hormone): listed by CellChatDB v2, LIANA mouse consensus; AMH signalling; secreted signaling; PMID 22710174

Receptor: Amhr2+Bmpr1b